Curacin A biosynthetic pathway
New Tricks from Ancient Algae: Natural Products Biosynthesis in Marine Cyanobacteria. Adam C. Jones, et al. Curr Opin Chem Biol. ;13(2):216-223. PMC2706127, F1

The curacin A biosynthetic pathway. The chain initiation module and HMG enzyme cassette are highlighted in orange and magenta, respectively.
